MNXR136585: S-Adenosylmethionine-2-DMK methyltransferase

Reaction: S-adenosyl-L-homocysteine (MNXM1102167) + Menaquinol (MNXM736186) = S-adenosyl-L-methionine (MNXM1363767) + 2dmmq7 (MNXM90597)
Not balanced or not checked.
Compounds:
- S-adenosyl-L-homocysteine (MNXM1102167; chebi:57856), C14H20N6O5S, charge 0, SMILES NC1=NC=NC2=C1N=CN2[C@@H]1O[C@H](CSCC[C@H]([NH3+])C(=O)[O-])[C@@H](O)[C@H]1O
- Menaquinol (MNXM736186; sabiorkM:8175), C21H26O2, charge 0, SMILES CC(C)=CCC/C(C)=C/CC1=C(O)C2=CC=CC=C2C(O)=C1C
- S-adenosyl-L-methionine (MNXM1363767; chebi:59789), C15H23N6O5S, charge 1, SMILES C[S+](CC[C@H]([NH3+])C(=O)[O-])C[C@H]1O[C@@H](N2C=NC3=C2N=CN=C3N)[C@H](O)[C@@H]1O
- 2dmmq7 (MNXM90597; seedM:cpd11425)

The same reaction in each source database:
- ModelSEED rxn11284 (S-Adenosylmethionine-2-DMK methyltransferase; rll_436): S-Adenosyl-L-methionine + H+ + 2dmmq7 = S-Adenosyl-homocysteine + Menaquinol
